purine
Mus musculus, Comparative Toxicogenomics Database, MeSH C030985

Effects on cell and tissue processes:
- [4-tert-octylphenol results in increased purine nucleobase metabolic process] which results in increased abundance of purine, in Liver (PMID 30487447)
